# maridebart cafraglutide
Type: antibody

Targets:
- GIP receptor (antagonist; pIC50 7.6; monkey; PMID 38316982)
- GIP receptor [Gipr] (antagonist; pIC50 6.1; rat; PMID 38316982)
- GIP receptor [GIPR] (antagonist; pIC50 7.4; human; PMID 38316982)
- GLP-1 receptor [GLP1R] (agonist; pEC50 7.6; human; PMID 38316982)
- GLP-1 receptor (agonist; pEC50 8.2; monkey; PMID 38316982)
- GLP-1 receptor [Glp1r] (agonist; pEC50 8.6; rat; PMID 38316982)